Protein: HDAC2 (histone deacetylase 2)
Organism: Gallus gallus
Source: PhosphoSitePlus regulatory sites
Protein type: DEACETYLASE; Deacetylase; EC 3.5.1.98; Nuclear receptor co-regulator; Transcription, coactivator/corepressor
UniProt: P56519

Modified sites with a known effect (2):
- S407 phosphorylation: EDPDKRIsIRASDKR | function: molecular association, regulation | protein binding: MBD3 (induced); MTA1 (induced); HDAC2 (induced) | note: promotes homodimerization | PMID 33596269
- S411 phosphorylation: KRISIRAsDKRIACD | function: molecular association, regulation | protein binding: MBD3 (disrupted); HDAC2 (induced); MTA1 (disrupted) | note: promotes homodimerization | PMID 33596269
